Progesterone
KEGG drug group DG02004

[Class]
Hormonal agent

[Members]
Norethisterone
D00182  Norethindrone (USP); Norethisterone (JP19)  <JP/US>
D00953  Norethindrone acetate (USP); Norethisterone acetate (JAN)  <US>
D08285  Norethisterone enantate
D01580  Lynestrenol (JAN/USAN)
D00950  Levonorgestrel (JAN/USP/INN)  <JP/US>
D05679  Quingestanol acetate (USAN)
Megestrol
D08167  Megestrol (INN)
D00952  Megestrol acetate (USP)  <US>
Medroxyprogesterone
D08166  Medroxyprogesterone (INN)
D00951  Medroxyprogesterone acetate (JP19/USP)  <JP/US>
D07220  Norgestrienone (INN)
D04104  Etonogestrel (USAN/INN)  <US>
D02367  Desogestrel (USAN/INN)
D01159  Gestonorone caproate (JAN/USAN)  <JP>
Hydroxyprogesterone
D08052  Hydroxyprogesterone (INN)
D00949  Hydroxyprogesterone caproate (JAN/USP/INN)  <JP/US>
D08053  Hydroxyprogesterone 17alfa-acetate
D00066  Progesterone (JP19/USP/INN)  <JP/US>
D01217  Dydrogesterone (JP19/USP/INN)  <JP>
D04885  Medrogestone (USAN/INN)
Nomegestrol
D07222  Nomegestrol (USAN/INN)
D08281  Nomegestrol acetate (USAN)
D07223  Demegestone (INN)
Chlormadinone
D07670  Chlormadinone (INN)
D01299  Chlormadinone acetate (JP19/USAN)  <JP>
D08431  Promegestone (INN)
D03799  Dienogest (JAN/USAN/INN)  <JP>
D01374  Allylestrenol (JAN/INN)
Etynodiol
D07939  Etynodiol (INN)
D01294  Ethynodiol diacetate (JAN/USP)
D00954  Norgestrel (JP19/USP/INN)
D02840  Altrenogest (USAN/INN)
D04316  Gestodene (USAN/INN)
D05003  Methynodiol diacetate (USAN)
D05209  Norgestimate (USP/INN)
D08429  Proligestone (INN)
